Organism: Pseudomonas aeruginosa PAO1
Source: PAMDB

## Metabolites
Water

Pathway: Fluorene degradation (pae00628)